Equation: L-seryl-[protein] + ATP = O-phospho-L-seryl-[protein] + ADP + H(+)
Left side:
- L-seryl-[protein]: GENERIC:9863; reactive part L-serine residue (CHEBI:29999)
- ATP [ATP(4−)]: CHEBI:30616; formula C10H12N5O13P3, charge -4; SMILES Nc1ncnc2c1ncn2[C@@H]1O[C@H](COP(=O)([O-])OP(=O)([O-])OP(=O)([O-])[O-])[C@@H](O)[C@H]1O
Right side:
- O-phospho-L-seryl-[protein]: GENERIC:11604; reactive part O-phospho-L-serine residue (CHEBI:83421)
- ADP [ADP(3−)]: CHEBI:456216; formula C10H12N5O10P2, charge -3; SMILES Nc1ncnc2c1ncn2[C@@H]1O[C@H](COP(=O)([O-])OP(=O)([O-])[O-])[C@@H](O)[C@H]1O
- H(+) [hydron]: CHEBI:15378; formula H, charge 1; SMILES [H+]
Reaction SMILES (left to right): *N[C@@H](CO)C(*)=O.NC1=NC=NC2=C1N=CN2[C@@H]1O[C@H](COP(=O)([O-])OP(=O)([O-])OP(=O)([O-])[O-])[C@@H](O)[C@H]1O>>*N[C@@H](COP(=O)([O-])[O-])C(*)=O.NC1=NC=NC2=C1N=CN2[C@@H]1O[C@H](COP(=O)([O-])OP(=O)([O-])[O-])[C@@H](O)[C@H]1O.[H+]
Status: approved, chemically balanced.
General form of 11 reaction(s):
- L-seryl-[tau protein] + ATP = O-phospho-L-seryl-[tau protein] + ADP + H(+) (RHEA:12801)
- L-seryl-[Fas-activated protein] + ATP = O-phospho-L-seryl-[Fas-activated protein] + ADP + H(+) (RHEA:15881)
- L-seryl-[tyrosine-3-monooxygenase] + ATP = O-phospho-L-seryl-[tyrosine-3-monooxygenase] + ADP + H(+) (RHEA:17133)
- L-seryl-[3-methyl-2-oxobutanoate dehydrogenase] + ATP = O-phospho-L-seryl-[3-methyl-2-oxobutanoate dehydrogenase] + ADP + H(+) (RHEA:17301)
- L-seryl-[I-kappa-B protein] + ATP = O-phospho-L-seryl-[I-kappa-B protein] + ADP + H(+) (RHEA:19073)
- L-seryl-[acetyl-CoA carboxylase] + ATP = O-phospho-L-seryl-[acetyl-CoA carboxylase] + ADP + H(+) (RHEA:20333)
- L-seryl-[myosin light chain] + ATP = O-phospho-L-seryl-[myosin light chain] + ADP + H(+) (RHEA:22004)
- L-seryl-[pyruvate dehydrogenase E1 alpha subunit] + ATP = O-phospho-L-seryl-[pyruvate dehydrogenase E1 alpha subunit] + ADP + H(+) (RHEA:23052)
- L-seryl-[3-hydroxy-3-methylglutaryl-coenzyme A reductase] + ATP = O-phospho-L-seryl-[3-hydroxy-3-methylglutaryl-coenzyme A reductase] + ADP + H(+) (RHEA:23172)
- L-seryl-[rhodopsin] + ATP = O-phospho-L-seryl-[rhodopsin] + ADP + H(+) (RHEA:23356)
- [HPr protein]-L-serine + ATP = [HPr protein]-O-phospho-L-serine + ADP + H(+) (RHEA:46600)

Enzymes curated in Swiss-Prot (3768 proteins, 458 organisms):
- Arabidopsis thaliana (Mouse-ear cress): ZRK4 (A0A178VE74; by sequence model); CERK1 (A8R7E6; experimental; PMID:18042724, PMID:20610395); ABC1K7 (B9DGY1; by similarity); At1g05700 (C0LGD6); At1g06840 (C0LGD7); At1g07550 (C0LGD8); At1g07560 (C0LGD9); At1g07650 (C0LGE0); At1g12460 (C0LGE4); FEI1 (C0LGF4); RGI5 (C0LGF5; by sequence model); At1g51820 (C0LGG3); At1g51860 (C0LGG4); At1g51890 (C0LGG6); At1g53420 (C0LGG7); At1g53430 (C0LGG8); At1g53440 (C0LGG9); At1g56130 (C0LGH2); At1g56140 (C0LGH3); At1g63430 (C0LGH8); At1g67720 (C0LGI2); At1g69990 (C0LGI5); At1g74360 (C0LGJ1); At2g02780 (C0LGJ9); At2g16250 (C0LGK4); At2g24230 (C0LGK9); At2g28960 (C0LGL4); FEI2 (C0LGL9); LRR-RLK (C0LGN2); MEE39 (C0LGP2); At3g47570 (C0LGP4); IMK3 (C0LGP9); MDIS2 (C0LGQ4; curator inference); GSO1 (C0LGQ5; by sequence model); At4g20450 (C0LGQ7); GHR1 (C0LGQ9; experimental; PMID:22730405); RGI3 (C0LGR3; by sequence model); At4g29180 (C0LGR6); At4g31250 (C0LGR9); At4g36180 (C0LGS2); At4g37250 (C0LGS3); At5g10290 (C0LGT1); At5g16900 (C0LGT5); EFR (C0LGT6; experimental; PMID:18158241, PMID:29649442); PRK1 (C0LGU0; curator inference); At5g37450 (C0LGU1); CIK4 (C0LGU5; by similarity); MDIS1 (C0LGU7; curator inference); At5g48740 (C0LGV0); RGI2 (C0LGV1; by sequence model); PAM74 (C0LGW2); ERL1 (C0LGW6); At5g65240 (C0LGX1); HSL2 (C0LGX3); LRK10L-2.6 (D7SFH9); IRE4 (F4HPN2; curator inference); LRK10L-1.4 (F4HQ17); LRK10L-2.5 (F4HQ20); LRK10L-2.4 (F4HQ22); LRK10L-2.7 (F4HQ23); MAPKKK3 (F4HRJ4; by similarity); BSK4 (F4HU55; curator inference); CARK11 (F4HWU0; by sequence model); IRE3 (F4HYG2; curator inference); RLK7 (F4I2N7; curator inference); BSK7 (F4I3M3; curator inference); LRK10L-1.5 (F4I3V3); RHS3 (F4I4F2; experimental; PMID:16973627); BSK11 (F4I7Y4; curator inference); ILK1 (F4IS56; experimental; PMID:27208244); BUB1 (F4IVI0); PBL36 (F4J0D2; physiological direction left-to-right; by similarity); ZRK7 (F4J3H7; by sequence model); IREH1 (F4J6F6; curator inference); PBL23 (F4JEQ2; curator inference); PBL20 (F4JPX3; curator inference); STY46 (F4JTP5; experimental; PMID:17090544); RUK (F4JY37; curator inference); PBL13 (F4JZW1; experimental; PMID:26432875); RGI4 (F4K6B8; by sequence model); LRK10L-2.2 (F4KA50); LRK10L-2.3 (F4KA51); At1g11050 (O04086); LECRK52 (O04533); LECRK51 (O04534); ANP1 (O22040); ANP3 (O22042); BRI1 (O22476; curator inference); STY8 (O22558; experimental; PMID:17090544); LECRK54 (O22833; by sequence model); LECRK53 (O22834); CIPK11 (O22932); CIPK13 (O22971); CRK41 (O23081); CRK44 (O23082; by similarity); ASK2 (O23145); MPK14 (O23236); BLUS1 (O23304); SIK1 (O24527; experimental; PMID:30212650); BIK1 (O48814; experimental; PMID:24104392, PMID:32846426); LECRKS2 (O48837); PHOT1 (O48963; experimental; PMID:16777956, PMID:20031924, PMID:23811955, PMID:29101334); At2g33170 (O49318); LECRK72 (O49445); BAM1 (O49545; by similarity); CRK27 (O49564); CPK15 (O49717); PBL2 (O49839; curator inference); PBL3 (O49840; curator inference); At2g19130 (O64477); At2g19230 (O64556); AUR3 (O64629); At2g45590 (O64639); PID (O64682); RAF24 (O64768; by sequence model); At1g61490 (O64770); At1g61480 (O64771); At1g61460 (O64774); At1g61440 (O64776); At1g61430 (O64777); At1g61420 (O64778); At1g61400 (O64780); At1g61390 (O64781); SD129 (O64782; physiological direction left-to-right; experimental; PMID:31922267); At1g61370 (O64783); At1g61360 (O64784); At1g67520 (O64793); SRK2J (O64812); CKA4 (O64816); CKA3 (O64817; physiological direction left-to-right; by sequence model); LYK4 (O64825); PBL12 (O64842; curator inference); At5g35370 (O65238); CRK28 (O65405); BAM3 (O65440; by similarity); CRK8 (O65468); CRK12 (O65472); CRK16 (O65476); CRK20 (O65479); CRK23 (O65482); CRK24 (O65483); PERK14 (O65530); CIPK6 (O65554); At2g19210 (O65924); CDKF-1 (O80345); MKK3 (O80396); MKK4 (O80397); HASPIN (O80528; curator inference); CRK1 (O80673; experimental; PMID:15196054); CARK3 (O80719; by sequence model); MAPKKK17 (O80888; by similarity); CIPK22 (O80902); LECRK41 (O80939); CCR2 (O80963; experimental; PMID:15549374); At2g28990 (O81069); LECRK44 (O81291; by sequence model); LECRK43 (O81292); MEKK2 (O81472; by similarity); At4g27290 (O81832); SD11 (O81833); SD18 (O81905); B120 (O81906); SKM1 (O82318; curator inference); LRK10L-1.2 (P0C5E2); SRK (P0DH86); At1g33260 (P0DKI6; curator inference); CDKA-1 (P24100; experimental; PMID:15863515, PMID:16856985); CDKB1-1 (P25859); CST (P27450; curator inference); CKL1 (P42158; curator inference); ATPK1 (P42818); ASK1 (P43288); ASK3 (P43289); SRK2A (P43291); SRK2G (P43292); PBL11 (P43293; curator inference); MHK (P43294); TMK1 (P43298; experimental; PMID:1332795, PMID:8224199); PBL10 (P46573; curator inference); RLK5 (P47735); AFC1 (P51566); AFC2 (P51567); AFC3 (P51568); CIPK15 (P92937); KIN11 (P92958; experimental; PMID:10220464, PMID:17671505); PHOT2 (P93025; experimental; PMID:23811955); RKF3 (P93050); SD31 (P93756); CPK14 (P93759); CTR1 (Q05609); D6PKL3 (Q05999); PBL9 (Q06548; curator inference); CPK1 (Q06850); CKA2 (Q08466; physiological direction left-to-right; by sequence model); CKA1 (Q08467; physiological direction left-to-right; experimental; PMID:7696877); CRK13 (Q0PW40); At1g80640 (Q0V7T5); WAKL18 (Q0WNY5); NEK5 (Q0WPH8); PBL7 (Q0WRY5; experimental; PMID:21855796); CIK2 (Q0WVM4; by similarity); PBL27 (Q1PDV6; experimental; PMID:27679653); CPK18 (Q1PE17); PBL24 (Q1PE89; curator inference); PERK3 (Q1PEM5); AGC1-7 (Q1PFB9; experimental; PMID:16973627); CPK19 (Q1PFH8); HT1 (Q2MHE4; experimental; PMID:16518390, PMID:27694184, PMID:27923039, PMID:29101334); TIO (Q2QAV0); WNK9 (Q2V338); CDKB1-2 (Q2V419); CIPK3 (Q2V452); CPK9 (Q38868); CPK4 (Q38869); CPK2 (Q38870); CPK5 (Q38871); CPK6 (Q38872); CPK7 (Q38873); KIN10 (Q38997; experimental; PMID:10220464, PMID:17671505); MEKK1 (Q39008; experimental; PMID:23857079); ASK6 (Q39010); ASK7 (Q39011; experimental; PMID:11847343, PMID:12428015, PMID:22466366); ASK9 (Q39012; experimental; PMID:23496207); CPK11 (Q39016); ASK10 (Q39019); MPK1 (Q39021); MPK2 (Q39022); MPK3 (Q39023; experimental; PMID:12220631, PMID:15500467, PMID:21276203); MPK4 (Q39024; experimental; PMID:10036776, PMID:10759527); MPK5 (Q39025); MPK6 (Q39026; experimental; PMID:10713056, PMID:10717008, PMID:11123804, PMID:11500556, PMID:11577197, PMID:12220631, PMID:12628921, PMID:15225555, PMID:15500467, PMID:21276203); MPK7 (Q39027); ATPK2 (Q39030); CKL11 (Q39050; curator inference); SD17 (Q39086; experimental; PMID:18552232, PMID:8811866); D6PKL2 (Q39183); WAK1 (Q39191); SRK2D (Q39192); SRK2I (Q39193); RLK1 (Q39202); SD22 (Q39203; experimental); TOUSLED (Q39238); LECRK110 (Q3E884); ANX2 (Q3E8W4); CPK34 (Q3E9C0); CRK21 (Q3E9X6); At2g30940 (Q3EBR4); LRK10L-2.8 (Q3ECH2); At1g01540 (Q3EDL4); ERECTA (Q42371); CPK12 (Q42396); CPK8 (Q42438); CPK3 (Q42479; by sequence model); PDPK2 (Q4V3C8); GRIK2 (Q5HZ38); PBL4 (Q5PP29; curator inference); CKL13 (Q5XF24; curator inference); At5g57670 (Q5XF57); PBL18 (Q5XF79; curator inference); PID2 (Q64FQ2); LECRK64 (Q66GN2); AUR2 (Q683C9); WNK11 (Q6ICW6); At4g34500 (Q6NKZ9); CPK32 (Q6NLQ6; curator inference); CRK22 (Q6NQ87); ERL2 (Q6XAT2); LECRK12 (Q7FK82; by sequence model); WAKL2 (Q7X8C5); CPK16 (Q7XJR9); PRK2 (Q84JQ4; curator inference); MPK17 (Q84M93); PBL28 (Q84M95; curator inference); CDKE-1 (Q84TI6); CIPK26 (Q84VQ3); MPS1 (Q84VX4; curator inference); PUB33 (Q8GUH1); CRK19 (Q8GWJ7); PERK5 (Q8GX23); WAKL6 (Q8GXQ3); PBL8 (Q8GXZ3; curator inference); CRK45 (Q8GY82; experimental; PMID:22225700); CRK10 (Q8GYA4); WAKL21 (Q8GYF5); MPK12 (Q8GYQ5; experimental; PMID:19000167, PMID:27923039); HPCA1 (Q8GZ99; physiological direction left-to-right; experimental; PMID:32076270); PBL1 (Q8H186; curator inference); CRK14 (Q8H199); RBK1 (Q8H1D6); PBL17 (Q8H1E3; curator inference); SZE1 (Q8L617; experimental; PMID:30947022); CRK17 (Q8L710); CRK7 (Q8L7G3); At5g18500 (Q8LEB6); CDKB2-1 (Q8LF80); CDKB2-2 (Q8LG64); CKL4 (Q8LPI7; experimental; PMID:23897926); CKL6 (Q8LPJ1; experimental; PMID:16126836); SERK5 (Q8LPS5); WNK7 (Q8LST2); CIPK1 (Q8RWC9; experimental; PMID:22253446); ABC1K1 (Q8RWG1; experimental; PMID:24267661); YAK1 (Q8RWH3; experimental; PMID:26452715); CPK29 (Q8RWL2); STY17 (Q8RWL6; experimental; PMID:17090544); ALE2 (Q8RWW0; experimental; PMID:17376810); KOC1 (Q8RWX4; experimental; PMID:28283569); SD25 (Q8RWZ5); NEK3 (Q8RX66); CRK18 (Q8RX80); RBK2 (Q8RXC8); WNK10 (Q8RXE5); MKK5 (Q8RXG3; experimental; PMID:11875555); NEK4 (Q8RXT4); WAKL22 (Q8RY17); CIK6 (Q8RY65; experimental; PMID:15489295); WAKL14 (Q8RY67); PUB34 (Q8S8S7); WNK6 (Q8S8Y8); WNK2 (Q8S8Y9); CRK29 (Q8S9L6); WAKL10 (Q8VYA3); LRK10L-1.3 (Q8VYG0); CKL12 (Q8VYK9; curator inference); CIK3 (Q8VYT3; by similarity); NCRK (Q8VYY5); ASK5 (Q8VZD5); ZRK3 (Q8VZF4; by sequence model); MIK2 (Q8VZG8; curator inference); CRCK2 (Q8VZJ9); CIPK25 (Q8W1D5); PEPKR2 (Q8W490); CRK15 (Q8W4G6); CPK13 (Q8W4I7); MPK16 (Q8W4J2); BSK3 (Q8W4L3; curator inference); CDKC-2 (Q8W4P1); At5g63710 (Q8W4S5); GRIK1 (Q93V58); CIPK23 (Q93VD3; experimental; PMID:22253446); IRE1B (Q93VJ2); PPCK2 (Q93VK0; experimental); ABC1K8 (Q93Y08; by similarity); CRPK1 (Q93YN1; experimental; PMID:28344081); CKL3 (Q93Z18; experimental; PMID:23897926); BHP (Q93Z30; by similarity); CIK1 (Q93ZS4; by similarity); At2g40860/At2g40870 (Q940A2); SRK2E (Q940H6; experimental; PMID:12468729, PMID:12514244, PMID:19955427, PMID:26943172, PMID:30361234); BSK1 (Q944A7; experimental; PMID:23532072); WNK8 (Q944Q0); MKK1 (Q94A06); SERK1 (Q94AG2; by sequence model); At5g20050 (Q94C25); CIPK17 (Q94C40); CIPK21 (Q94CG0); BAK1 (Q94F62; by sequence model); LECRK55 (Q96285; experimental; PMID:8637009); ASK8 (Q96287); CRCK3 (Q9ASQ5); RFK1 (Q9ASQ6); CIPK10 (Q9C562); MPK18 (Q9C5C0); MAPKKK5 (Q9C5H5; experimental; PMID:27679653); IRE1A (Q9C5S2); CRK5 (Q9C5S8); CRK6 (Q9C5S9); PERK10 (Q9C660); LRK10L-1.1 (Q9C6K9); CPK33 (Q9C6P3; curator inference); PSY1R (Q9C7S5; curator inference); PERK15 (Q9C821); WAG1 (Q9C8M5); SRK2B (Q9C958); WAKL9 (Q9C9L5); CDKD-2 (Q9C9M7); CDKD-1 (Q9C9U2); MPK15 (Q9C9U4); SIS8 (Q9C9U5; curator inference); CRK43 (Q9CAC3; by similarity); YDA (Q9CAD5; experimental; PMID:22307275); At1g72540 (Q9CAH1); CKL2 (Q9CAI5; curator inference); CRK3 (Q9CAL2); CRK2 (Q9CAL3); PERK13 (Q9CAL8); NEK2 (Q9CAU7); WNK1 (Q9CAV6); PBS1 (Q9FE20; experimental; PMID:11359614); PR5K (Q9FF29; experimental; PMID:8637920); LRK10L-2.1 (Q9FF31); CKL7 (Q9FFH8; curator inference); SRK2H (Q9FFP9); PERK8 (Q9FFW5); LECRKS5 (Q9FG33); D6PK (Q9FG74; experimental; PMID:19168677); CBC2 (Q9FGB1; experimental; PMID:29101334); CDKG1 (Q9FGW5); BSK8 (Q9FHD7; curator inference); LECRKS7 (Q9FHG4; by sequence model); LECRKS6 (Q9FHX3; by sequence model); LECRK22 (Q9FIF0); LECRK21 (Q9FIF1); TDR (Q9FII5); CCR4 (Q9FIJ6; experimental; PMID:15549374); BSK5 (Q9FIL1; curator inference); CRCK1 (Q9FIL7); CRK4 (Q9FIM9); CRLK1 (Q9FIU5; experimental; PMID:20026608); GSO2 (Q9FIZ3; by sequence model); CIPK20 (Q9FJ54); CIPK19 (Q9FJ55); LECRK111 (Q9FJI4); MKK6 (Q9FJV0); CAMRLK (Q9FK63; experimental; PMID:14720124); PUB51 (Q9FKG5); PUB52 (Q9FKG6); ATR (Q9FKS4); CPK28 (Q9FKW4; experimental; PMID:25525792); FLS2 (Q9FL28); At5g24080 (Q9FLV4); KIN12 (Q9FLZ3; curator inference); PBL16 (Q9FM85; curator inference); CPK17 (Q9FMP5); At5g23170 (Q9FMY3); PSKR2 (Q9FN37); At5g59680 (Q9FN93); At5g59670 (Q9FN94); CRK42 (Q9FNE1); EDR1 (Q9FPR3; experimental; PMID:12492839); TOR (Q9FR53; by similarity); PXL1 (Q9FRS6); ASK4 (Q9FVS6); MKK9 (Q9FX43); CRK8 (Q9FX86); At1g49730 (Q9FX99); RKF1 (Q9FXF2; experimental; PMID:9687063); KEG (Q9FY48); TMK2 (Q9FYK0; curator inference); ANP2 (Q9FZ36); PEPR2 (Q9FZ59); At1g51880 (Q9FZB1); At1g51810 (Q9FZB8); CIPK24 (Q9LDI3; experimental; PMID:22253446); CRK31 (Q9LDM5); CRK33 (Q9LDN1); CRK34 (Q9LDQ3; by similarity); CRK32 (Q9LDS6); CRK30 (Q9LDT0); PBL21 (Q9LDZ5; curator inference); IRE (Q9LE81; curator inference); LECRK56 (Q9LEA3); CRK7 (Q9LET1); CIPK5 (Q9LEU7); KIPK1 (Q9LFA2); At3g53590 (Q9LFG1); LECRK81 (Q9LFH9); PBL34 (Q9LFP7; physiological direction left-to-right; experimental; PMID:31922267); CIK5 (Q9LFS4; experimental; PMID:15489295, PMID:19492062); CDKC-1 (Q9LFT8); CRLK2 (Q9LFV3); NEK7 (Q9LHI7); RGI1 (Q9LHP4; by sequence model); At3g21340 (Q9LIG2); M3KE1 (Q9LJD8; by similarity); BRL3 (Q9LJF3); CRK2 (Q9LJL9); IKU2 (Q9LJM4); PRK4 (Q9LJY0; curator inference); PERK2 (Q9LK03); TMK4 (Q9LK43; curator inference); MPK8 (Q9LM33); CRK1 (Q9LMB9); MPK11 (Q9LMM5); WAK4 (Q9LMN6); WAK5 (Q9LMN7); WAK3 (Q9LMN8); WAK2 (Q9LMP1); CDKD-3 (Q9LMT0); WAKL13 (Q9LMT9); WAKL11 (Q9LN59); At1g35710 (Q9LP24); CIPK18 (Q9LP51); MKK7 (Q9LPQ3); PRK5 (Q9LPT1; curator inference); At1g11410 (Q9LPZ3); SD113 (Q9LPZ9; experimental; PMID:19071125); MKK10 (Q9LQM8); PBL5 (Q9LQQ8; curator inference); MPK13 (Q9LQQ9); At3g17420 (Q9LRP3); PBL25 (Q9LRY1; curator inference); BSK2 (Q9LS26; curator inference); PERK6 (Q9LS95); CDG1 (Q9LSE1; experimental; PMID:21855796); OXI1 (Q9LSF1; experimental; PMID:14749726, PMID:21276203); LECRK92 (Q9LSL5; by sequence model); LECRK19 (Q9LSR8; by sequence model); LECRK18 (Q9LSR9; by sequence model); LECRK17 (Q9LSS0; by sequence model); WAKL16 (Q9LSV3); CKL8 (Q9LSX4; curator inference); NEK6 (Q9LT35); UCNL (Q9LT38; by similarity); At5g49770 (Q9LT96); PBL19 (Q9LTC0; curator inference); AGC1-5 (Q9LTW5; experimental; PMID:16973627); PUB53 (Q9LU47); MPK19 (Q9LUC3); WAG2 (Q9LUL2); CARK1 (Q9LUT0; by sequence model); MPK9 (Q9LV37); PERK1 (Q9LV48); WNK4 (Q9LVL5); At5g63930 (Q9LVP0); CKL10 (Q9LW62; curator inference); CES101 (Q9LW83); ACR4 (Q9LX29; experimental; PMID:12900442, PMID:15549374); GCN2 (Q9LX30; by similarity); LECRK91 (Q9LXA5; by sequence model); IRK (Q9LY03; curator inference); CCR3 (Q9LY50); EMS1 (Q9LYN8); CIPK2 (Q9LYQ8); LECRK82 (Q9LYX1; by sequence model); PCRK2 (Q9LZF8; curator inference; PMID:27208222); WAKL20 (Q9LZM4); CRK4 (Q9LZU4); STN8 (Q9LZV4); CIPK14 (Q9LZW4); LECRK63 (Q9M020); LECRK62 (Q9M021; by sequence model); AUR1 (Q9M077); WAKL17 (Q9M092); VPS15 (Q9M0E5; by sequence model); CRK46 (Q9M0G5; by similarity); MIK1 (Q9M0G7; curator inference); MEKK3 (Q9M0T3; by similarity); CRK25 (Q9M0X5); CPK23 (Q9M101); LECRK16 (Q9M1G3); LECRK15 (Q9M1G4); PRK3 (Q9M1L7; curator inference); CARK2 (Q9M1Q2; by sequence model); MPK10 (Q9M1Z5); LECRK58 (Q9M1Z9); LECRKS4 (Q9M2S4; by sequence model); BAM2 (Q9M2Z1; by similarity); BSK6 (Q9M324; curator inference); WAKL15 (Q9M342); LECRK42 (Q9M345; by sequence model); LECRK14 (Q9M3D7); LECRK13 (Q9M3D8; experimental; PMID:15067507); LECRK11 (Q9M3E5; by sequence model); ATM (Q9M3G7); MKK8 (Q9M8J5); At1g68400 (Q9M9C5); LECRKS1 (Q9M9E0; by sequence model); SRK2C (Q9M9E9); At1g14390 (Q9M9S4); CPK10 (Q9M9V8); ABC1K3 (Q9MA15; experimental; PMID:23632854); CIPK9 (Q9MAM1); STN7 (Q9S713); CCR1 (Q9S7D9; experimental; PMID:15549374); RPK2 (Q9S7I6); MKK2 (Q9S7U9; experimental; PMID:15225555); SD16 (Q9S972; experimental; PMID:18552232); WAKL5 (Q9S9M1); WAKL4 (Q9S9M2); WAKL3 (Q9S9M3); WAKL1 (Q9S9M5); LECRK71 (Q9S9U1); CPK31 (Q9S9V0); WAKL8 (Q9SA25); At1g80870 (Q9SAH3); RAF20 (Q9SAJ2; by sequence model); CRK5 (Q9SCS2); WNK5 (Q9SCU5); FER (Q9SCZ4); At3g47110 (Q9SD62); CIPK16 (Q9SEZ7); PCRK1 (Q9SF86; experimental; PMID:25711411); MAP3KE2 (Q9SFB6; by similarity); PBL26 (Q9SFT7; curator inference); PBL22 (Q9SFX0; curator inference); CRK6 (Q9SG12); At1g28390 (Q9SGN7); HSL1 (Q9SGP2); PERK11 (Q9SGY7); At1g17230 (Q9SHI2); At2g04300 (Q9SI06); PBL6 (Q9SIB6; curator inference); PIX13 (Q9SII6; curator inference); CPK24 (Q9SIQ7); TMK3 (Q9SIT1; curator inference); CPK25 (Q9SJ61); At2g42960 (Q9SJG2); MPK20 (Q9SJG9); KIPK2 (Q9SJM3); SOBIR1 (Q9SKB2; experimental; PMID:20081191); SERK4 (Q9SKG5; experimental; PMID:19105183, PMID:19124768); NEK1 (Q9SLI2); SRK2F (Q9SMQ4); CIPK12 (Q9SN43); At3g46340 (Q9SNA3); MAPKKK20 (Q9SND6; experimental; PMID:27913741, PMID:28848569); PPCK1 (Q9SPK4; experimental); ANX1 (Q9SR05); LECRK61 (Q9SR87); PBL35 (Q9SRH7; physiological direction left-to-right; by similarity); CBC1 (Q9SSA4; experimental; PMID:29101334); CPK30 (Q9SSF8); PEPR1 (Q9SSL9); LECRKS3 (Q9STF0); At4g25390 (Q9STJ8); WNK3 (Q9STK6); CIPK8 (Q9STV4); D6PKL1 (Q9SUA3); CIPK4 (Q9SUL7); At3g51990 (Q9SV05); At4g10390 (Q9SV83); ZRK1 (Q9SVY5; by sequence model); PUB35 (Q9SW11); PERK9 (Q9SX31); CARK10 (Q9SX57; by sequence model); At1g11280 (Q9SXB3); At1g11300 (Q9SXB4); At1g11303 (Q9SXB5); At1g11330 (Q9SXB8); At1g61610 (Q9SY89); PBL15 (Q9SY91; curator inference); At1g61550 (Q9SY95); At1g61500 (Q9SYA0); UNC (Q9SYB9; experimental; PMID:22927420); At1g78530 (Q9SYM9); CLV1 (Q9SYQ8; by similarity); CRK40 (Q9SYS3); CRK39 (Q9SYS7); LECRK59 (Q9SZD5); CPK26 (Q9SZM3); At4g11900 (Q9T058); CRK26 (Q9T0J1); CRK36 (Q9XEC6; experimental; PMID:22225700); CRK37 (Q9XEC7); CRK38 (Q9XEC8); PDPK1 (Q9XF67; experimental; PMID:15358101); VIK (Q9XI87; experimental; PMID:19000166, PMID:21838775); PERK7 (Q9XI96); SERK2 (Q9XIC7; by sequence model); At1g34300 (Q9XID3); CIPK7 (Q9XIW0); PERK4 (Q9ZNQ8; experimental; PMID:19566594); CRK11 (Q9ZP16); BRL2 (Q9ZPS9; experimental; PMID:12417696, PMID:19000166); STY13 (Q9ZQ31; experimental; PMID:16429265); At2g14440 (Q9ZQQ7); At2g14510 (Q9ZQR3); At4g03230 (Q9ZR08); LECRK57 (Q9ZR79; by sequence model); RPK1 (Q9ZRF9); CPK21 (Q9ZSA2); CPK22 (Q9ZSA3); CPK27 (Q9ZSA4); RKS1 (Q9ZT07); ZAR1 (Q9ZU46; curator inference); PERK12 (Q9ZUE0); RIPK (Q9ZUF4; curator inference; PMID:21320696); At2g24130 (Q9ZUI0); CKL5 (Q9ZUP4; curator inference); CRK3 (Q9ZUZ2; experimental); CPK20 (Q9ZV15); At1g54610 (Q9ZVM9); MAPKKK18 (Q9ZVP5; experimental; PMID:25680457, PMID:26443375); PSKR1 (Q9ZVR7; experimental; PMID:21504901); CKL9 (Q9ZWB3; experimental; PMID:7527390); BRL1 (Q9ZWC8)
- Aspergillus fumigatus (strain ATCC MYA-4609 / CBS 101355 / FGSC A1100 / Af293) (Neosartorya fumigata): ste20 (Q4WHP3); mkk2 (Q4WJJ0; physiological direction left-to-right; experimental; PMID:19715768); ireA (Q4WKP8; physiological direction left-to-right; by similarity); atg1 (Q4WPF2; by similarity); mpkA (Q4WQR3; physiological direction left-to-right; experimental; PMID:33705521); sakA (Q4WSF6; physiological direction left-to-right; by similarity); bur1 (Q4WTN5); mpkC (Q4WUN7; by similarity); pkcA (Q4WVG0); tel1 (Q4WVM7); AFUA_5G14870 (Q4WW94; curator inference); bck1 (Q4WXY0; physiological direction left-to-right; experimental; PMID:19715768); ssn3 (Q4WYR6); bud32 (Q4WYU4; by similarity); ypkA (Q4X1A8; curator inference)
- Aspergillus nidulans (Emericella nidulans): cmkC (Q9Y898; experimental; PMID:10988293); cmkB (Q9Y899; experimental; PMID:10988293)
- Aspergillus nidulans (strain FGSC A4 / ATCC 38163 / CBS 112.46 / NRRL 194 / M139) (Emericella nidulans): cbk1 (P0C1B1); nimA (P11837); nimX (Q00646; by similarity); cmkA (Q00771; experimental; PMID:2835766, PMID:8898358); sepH (Q5B4Z3; by similarity); bud32 (Q5BAB7; by similarity); ssn3 (Q5BAE1); ste20 (Q5BBL3); atg1 (Q5BCU8; by similarity); tel1 (Q5BHE2); ptkA (Q96VK3); mpkC (Q9HG11); hog1 (Q9P419; physiological direction left-to-right; by similarity)
- Bacillus subtilis (strain 168): ybdM (O31435); yrzF (O32057); prkC (O34507; curator inference); spoIIAB (P10728); rsbW (P17904); yabT (P37562); rsbT (P42411); cotH (Q45535; physiological direction left-to-right; experimental; PMID:27185916)
- Bos taurus (Bovine): PKN1 (A1A4I4; by similarity); MAP3K7 (A2VDU3; by similarity); STK38 (A2VDV2; by similarity); PLK4 (A2VDZ4; by similarity); EIF2AK3 (A5D791; physiological direction left-to-right; by similarity); MAPK7 (A5PKJ4); RAF1 (A7E3S4; physiological direction left-to-right; by similarity); CSNK1G1 (A7E3X2); SGK1 (A7MB74); MAP3K13 (A7MBB4); CDK12 (E1BB50); CDK13 (E1BB52); MASTL (E1BFR5; by similarity); STK10 (E1BK52); NLK (E1BMN8; by similarity); AAK1 (F1MH24; curator inference); PRKG1 (P00516); PRKACA (P00517; by similarity); PRKCA (P04409; by similarity); PRKCB (P05126; by similarity); PRKCG (P05128; by similarity); PRKACB (P05131); CSNK2A2 (P20427); PIK3CA (P32871; physiological direction left-to-right; experimental; PMID:14729945, PMID:15178440); CSNK1B (P35507); CSNK1D (P35508; physiological direction left-to-right; by similarity); CSNK1G3 (P35509); MAPK1 (P46196; by similarity); CDK1 (P48734; by similarity); NME1 (P52175; physiological direction left-to-right; by similarity); CSNK1A1 (P67827); CSNK2A1 (P68399; physiological direction left-to-right; by similarity); AKT1 (Q01314); CDK5 (Q02399); PRP4K (Q08DZ2; physiological direction left-to-right; by similarity); PAK1 (Q08E52; by similarity); PSKH1 (Q0V7M1); STK33 (Q0VD22); STK40 (Q17QV9); TNK2 (Q17R13; experimental; PMID:9312079); RIOK3 (Q1RMT7; physiological direction left-to-right; by similarity); IRAK4 (Q1RMT8); ROCK2 (Q28021); CAMK2D (Q2HJF7; physiological direction left-to-right; by similarity); HASPIN (Q2KIP2; by similarity); BCKDK (Q2KJG8; physiological direction left-to-right; by similarity); IRAK1 (Q2LGB3); AURKA (Q2TA06; by similarity); PLK1 (Q2TA25; by similarity); CDK10 (Q2TBL8); VRK3 (Q2YDN8; by similarity); CDK4 (Q32KY4); LIMK2 (Q32L23; physiological direction left-to-right; by similarity); VRK1 (Q32PI1; by similarity); CAMK2B (Q3MHJ9; by similarity); STK25 (Q3SWY6; by similarity); CLK3 (Q3SX21); MAPKAPK3 (Q3SYZ2); RIPK2 (Q3SZJ2; physiological direction left-to-right; by similarity); TSSK1B (Q3SZW1; by similarity); MAPK13 (Q3T0N5); PGK1 (Q3T0P6; by similarity); DSTYK (Q4TVR5); MKNK1 (Q58D94; by similarity); STK4 (Q5E9L6; physiological direction left-to-right; by similarity); MAP2K6 (Q5E9X2); CDK2 (Q5E9Y0; by similarity); NME7 (Q5E9Y9; physiological direction left-to-right; by similarity); CDK9 (Q5EAB2; physiological direction left-to-right; by similarity); RPS6KB1 (Q6TJY3; by similarity); AURKB (Q7YRC6; by similarity); ROCK1 (Q8MIT6; physiological direction left-to-right; by similarity); IKBKB (Q95KV0; by similarity); PIM1 (Q9N0P9)
- Brassica napus (Rape): M3KE1 (A0A078CGE6; experimental; PMID:11489177); (O04160)
- Caenorhabditis elegans: mlk-1 (A0A0K3AV08; experimental; PMID:15116070, PMID:20008556); dyf-5 (B3WFY8; by similarity); gcn-2 (D0Z5N4; by similarity); ttn-1 (G4SLH0; experimental; PMID:12381307, PMID:18390597); sma-5 (G5EBT1; by similarity); ark-1 (G5EBZ8; by similarity); cdk-5 (G5ECH7; experimental; PMID:20510931); pik-1 (G5ECP4; by similarity); sel-5 (G5ECQ3; curator inference); sek-1 (G5EDF7; experimental; PMID:11751572); jkk-1 (G5EDT6; experimental; PMID:10393177); gck-3 (G5EEN4; experimental; PMID:18049475, PMID:20595048); ksr-1 (G5EFD2; curator inference); nekl-3 (G5EFM9; by similarity); pak-2 (G5EFU0; by similarity); cdk-7 (G5EFV5; by similarity); max-2 (G5EGQ3; experimental; PMID:20008556); zak-1 (H2KZW3; physiological direction left-to-right; by similarity); gck-1 (H2L099; by similarity); air-2 (O01427); smg-1 (O01510); mrck-1 (O01583; curator inference; PMID:36854301); dlk-1 (O01700; by similarity); nekl-2 (O01775; by similarity); wee-1.3 (O18209); kgb-1 (O44408; experimental; PMID:15116070); pmk-3 (O44514; experimental; PMID:11703092); riok-1 (O44959; by sequence model); dapk-1 (O44997; by similarity); wts-1 (O45797; by similarity); dkf-2 (O45818; experimental; PMID:17728253, PMID:19371715); cdk-2 (O61847; by similarity); unc-43 (O62305; experimental; PMID:16079277); egl-4 (O76360; experimental; PMID:11181837, PMID:12571101, PMID:21573134); kin-3 (P18334); kin-1 (P21137; experimental; PMID:9299544); ikke-1 (P32742; by sequence model); tlk-1 (P34314); plk-1 (P34331); K06H7.8 (P34516); cdk-1 (P34556); ZK507.1 (P34633); riok-3 (P34649; curator inference); tpa-1 (P34722); pkc-1 (P34885); mpk-1 (P39745; experimental; PMID:20624915); kin-19 (P42168); C03C10.2 (P42169); aak-1 (P45894); kin-18 (P46549; by similarity); cdk-12 (P46551; experimental; PMID:23903194); nekl-4 (P84199; curator inference; PMID:9851916); cdk-8 (P90866); pkc-2 (P90980; experimental; PMID:22593072); let-502 (P92199; by similarity); spk-1 (Q03563); lin-45 (Q07292); pink-1 (Q09298); cdk-11.1 (Q09437; by similarity); ire-1 (Q09499); gskl-1 (Q09595; curator inference; PMID:35635101); mek-2 (Q10664); C01C4.3 (Q11090); mapk-15 (Q11179; by similarity); pmk-1 (Q17446; experimental; PMID:11703092, PMID:16166371, PMID:22308034); pak-1 (Q17850; experimental; PMID:8824291); akt-1 (Q17941); rskn-2 (Q18846); pek-1 (Q19192; experimental; PMID:10677345); pkc-3 (Q19266; experimental; PMID:9422779); sad-1 (Q19469; experimental; PMID:20023164); vrk-1 (Q19848; experimental; PMID:17170708); wee-1.1 (Q20085); mkk-4 (Q20347); prk-2 (Q20443; by similarity); kin-20 (Q20471; curator inference; PMID:31910362); plk-3 (Q20845); kin-29 (Q21017; experimental; PMID:15840165); nsy-1 (Q21029; experimental; PMID:11336672, PMID:11751572); mek-1 (Q21307; experimental; PMID:15116070); mak-1 (Q21360; experimental; PMID:25851606); rskn-1 (Q21734); bub-1 (Q21776; experimental; PMID:24567362); atl-1 (Q22258); unc-51 (Q23023; experimental; PMID:15539493); mig-15 (Q23356); cdk-11.2 (Q23357; by similarity); unc-22 (Q23551; experimental; PMID:18390597); sax-1 (Q2L6W9; by similarity); sgk-1 (Q2PJ68; experimental; PMID:15068796); ckk-1 (Q3Y416; experimental; PMID:10336483, PMID:10428833, PMID:12231504); F47F2.1 (Q7JP68; by similarity); mnk-1 (Q8I113; by similarity); pct-1 (Q8I7M8; experimental; PMID:20510931); hpk-1 (Q8MQ70; by similarity); pmk-2 (Q8MXI4; experimental; PMID:11703092); F31E3.2 (Q8MYQ1; by similarity); csnk-1 (Q8WQ99; by similarity); jnk-1 (Q8WQG9; experimental; PMID:10393177, PMID:11566876, PMID:11738026, PMID:15767565); mbk-1 (Q8WQL7; experimental; PMID:12618396); spe-6 (Q95PZ9; curator inference); riok-2 (Q95Q34; by similarity); let-363 (Q95Q95); zyg-8 (Q95QC4; by similarity); aak-2 (Q95ZQ4); mak-2 (Q965G5; by similarity); par-4 (Q9GN62; by similarity); zyg-1 (Q9GT24); plk-2 (Q9N2L7; experimental; PMID:22018921); atm-1 (Q9N3Q4; by similarity); chk-1 (Q9N3Z3); rsks-1 (Q9NAH6; by sequence model); cst-1 (Q9NB31); flr-4 (Q9NLA1); cdk-9 (Q9TVL3); par-1 (Q9TW45; by similarity); cmk-1 (Q9TXJ0; experimental; PMID:10428833, PMID:12231504, PMID:26725111); lrk-1 (Q9TZM3; by similarity); chk-2 (Q9U1Y5; by similarity); cdkl-1 (Q9U2H1); lit-1 (Q9U9Y8; by similarity); mom-4 (Q9XTC6; experimental; PMID:10391246, PMID:11323434); mbk-2 (Q9XTF3; experimental; PMID:17869113, PMID:18199581, PMID:19879842, PMID:25535836); akt-2 (Q9XTG7); cdk-4 (Q9XTR1; experimental; PMID:25562820); famk-1 (Q9XTW2; experimental; PMID:23754375); dkf-1 (Q9XUJ7; experimental; PMID:16613841, PMID:16613842, PMID:17728253); pdk-1 (Q9Y1J3); pig-1 (U4PR86; by similarity); wnk-1 (X5M5N0; experimental; PMID:18049475)
- Candida albicans (strain SC5314 / ATCC MYA-2876) (Yeast): YCK2 (A0A1D8PKB4; experimental; PMID:31924499); CST20 (P0CY24); CDC28 (P43063; by similarity); DBF2 (Q59KM8); MEC1 (Q59LR2); HRR25 (Q59S64; curator inference; PMID:35663022); IPL1 (Q59S66; by similarity); GIN4 (Q59W62); CEK1 (Q5A1D3); PKH2 (Q5A3P6); ATG1 (Q5A649; by similarity); HST7 (Q5A6T5); PRK1 (Q5A961); MKC1 (Q5AAG6); TEL1 (Q5ABX0); HSL1 (Q5AG71); BUD32 (Q5AGC7; by similarity); SCH9 (Q5AHG6); SSN3 (Q5AHK2); CBK1 (Q5AP53); SWE1 (Q5AP97); CLA4 (Q5APR8); HOG1 (Q92207; physiological direction left-to-right; by similarity); CRK1 (Q9Y7W4)
- Carassius auratus (Goldfish): cdk2 (P43450; experimental; PMID:1339336); cdk7 (P51953; by similarity); cdk1 (P51958; by similarity)
- Chlamydia trachomatis serovar L2 (strain ATCC VR-902B / DSM 19102 / 434/Bu): pkn1 (A0A0H3MBJ2; experimental; PMID:14500499); pknD (P0DPS9; experimental; PMID:14500499)
- Chlamydomonas reinhardtii (Chlamydomonas smithii): STT7 (Q84V18); PHOT (Q8LPD9; physiological direction left-to-right; experimental; PMID:15695460, PMID:24285544)
- Cricetulus griseus (Chinese hamster) (Cricetulus barabensis griseus): CDK2 (O55076; experimental; PMID:11506705); PRKACA (P25321; by similarity); PGK1 (P50310; by similarity); PRKACB (P68180); MAP2K1 (Q63980)
- Cryptococcus neoformans (strain H99 / ATCC 208821 / CBS 10515 / FGSC 9487) (Cryptococcus neoformans var. grubii serotype A): CCK1 (J9VED5; experimental; PMID:21926330); PDK1 (J9VH94; by similarity); YPK1 (J9W0G9; by similarity); HOG1 (Q56R42; physiological direction left-to-right; by similarity)
- Cyprinus carpio (Common carp): mapk8b (O42099); map2k2 (Q90321); mapk8a (Q90327); mapk14a (Q90336); mapk14b (Q9I958; experimental; PMID:10880959)
- Cytospora chrysosperma (Cytospora canker fungus) (Sphaeria chrysosperma): Ste11 (A0A423V942; physiological direction left-to-right; curator inference; PMID:38225467); Ste7 (A0A423VZH2; physiological direction left-to-right; curator inference; PMID:38225467); Pmk1 (A0A423WA64; physiological direction left-to-right; experimental; PMID:35735975)
- Deinococcus radiodurans (strain ATCC 13939 / DSM 20539 / JCM 16871 / CCUG 27074 / LMG 4051 / NBRC 15346 / NCIMB 9279 / VKM B-1422 / R1): rqkA (Q9RRH3; experimental; PMID:20633226, PMID:23994692)
- Dictyostelium discoideum (Social amoeba): pip5k3 (B0G126; physiological direction left-to-right; by similarity); svkA (O61122); krsA (O61125); DDB_G0286997 (P0CD62); pkgB (P28178); pkaC (P34099); pkaD (P34100); fhkC (P34101); pkgC (P34102); pkgD (P34103); cdk1 (P34112); cdk5 (P34117); erkA (P42525); pkbA (P54644); cdk7 (P54685); casK (Q02720); pXi (Q1ZXC8); roco5 (Q1ZXD6); fhkB (Q1ZXH2); DDB_G0278845 (Q1ZXI5); DDB_G0267566 (Q1ZXR2); kinX (Q23915); pakE (Q54B33; by similarity); DDB_G0293958 (Q54B48); dyrk2 (Q54BC9); fhkA (Q54BF0); DDB_G0293276 (Q54C18); DDB_G0293292 (Q54C38); kxcB (Q54C71; by similarity); DDB_G0292550 (Q54D75); DDB_G0292350 (Q54DC8; by similarity); mrkA (Q54DF2); cdc7 (Q54DK3); DDB_G0291918 (Q54DY0); DDB_G0291842 (Q54E34); DDB_G0291516 (Q54EG9); DDB_G0291664 (Q54EM1); atr1 (Q54ER4); DDB_G0291350 (Q54ET3); dst3 (Q54EY4; by similarity); DDB_G0291133 (Q54F40); DDB_G0290859 (Q54FH3); DDB_G0290621 (Q54FR9); shkE (Q54G43); kxcA (Q54GY6); kinY (Q54H05); drkB (Q54H45); drkA (Q54H46); arkA (Q54HC6); ndrD (Q54HD2); pyk3 (Q54I36); irlE (Q54IE8); DDB_G0288795 (Q54IF2); ndrB (Q54IH8); shkB (Q54IP4); DDB_G0288147 (Q54JC7); dst4 (Q54JG7; by similarity); mkcC (Q54JQ1; by similarity); DDB_G0287001 (Q54L00); DDB_G0286841 (Q54L81); DDB_G0286627 (Q54LH8; by similarity); DDB_G0286481 (Q54LR6); DDB_G0286465 (Q54LU8); roco8 (Q54M77); fhkD (Q54MH0); mrkB (Q54MV2); mkcA (Q54MY9; by similarity); samkB (Q54P26); ndrC (Q54P47); DDB_G0284491 (Q54PK8); pdkB (Q54PK9); DDB_G0284251 (Q54PX0; by similarity); dhkG (Q54Q69); erkB (Q54QB1); nek1 (Q54QD5); DDB_G0283821 (Q54QI2; curator inference); phg2 (Q54QQ1); yakA (Q54QV3); mkkA (Q54R82; by similarity); DDB_G0283337 (Q54R95); DDB_G0283301 (Q54R98); cdk11 (Q54RB2); shkA (Q54RB7); iksA (Q54RJ4); DDB_G0283065 (Q54RP7); DDB_G0282963 (Q54RR9); pakG (Q54RV3; by similarity); DDB_G0282895 (Q54RZ7); vps15 (Q54S77); DDB_G0282777 (Q54SC4); DDB_G0282417 (Q54SK3); rio2 (Q54T05); drkC (Q54TA1); mrkC (Q54TA3); DDB_G0281745 (Q54TH6); drkD (Q54TM7); mkcE (Q54TN4; by similarity); pdkA (Q54TW2); shkD (Q54U31); 7tmk2 (Q54U65); clkA (Q54UA9); dnapkcs (Q54UC0); mps1 (Q54UL8); DDB_G0280717 (Q54UZ1); DDB_G0280643 (Q54V35); DDB_G0280557 (Q54V83); DDB_G0280461 (Q54VC0); rio1 (Q54VD8); fhkE (Q54VI1); DDB_G0280133 (Q54VU4); DDB_G0280111 (Q54VV7); bud32 (Q54W07; by similarity); DDB_G0279719 (Q54WD7); prp4k (Q54WE5; physiological direction left-to-right; by similarity); lkb1 (Q54WJ0); roco6 (Q54WS5); DDB_G0279405 (Q54WW7); aurK (Q54WX4); DDB_G0278901 (Q54XJ4; by similarity); fray1 (Q54XL6; by similarity); rckA (Q54XQ2); DDB_G0278535 (Q54XX5); DDB_G0278521 (Q54XY6); DDB_G0278509 (Q54XZ5); DDB_G0278487 (Q54Y06); ndrA (Q54Y26); shkC (Q54Y55); DDB_G0278665 (Q54Y90); snfA (Q54YF2); DDB_G0277989 (Q54YZ5); DDB_G0277539 (Q54ZN3); DDB_G0277071 (Q550K8); ifkB (Q550L8); fray2 (Q551H4; by similarity); DDB_G0276181 (Q552C1); zak2 (Q552C6); pkgA (Q552E9); fnkE (Q552Z2; by similarity); smg1 (Q553E9); DDB_G0272797 (Q556J6); irlF-1 (Q556Q3); pakH-1 (Q556S2; by similarity); cak1-1 (Q556Y4); irlB-1 (Q557G1); ifkA (Q558U1); irlA (Q559A2); DDB_G0272282 (Q559T8); DDB_G0272254 (Q55A09); DDB_G0272092 (Q55A55); DDB_G0271402 (Q55BA0); nek2 (Q55BN8); DDB_G0270146 (Q55CA6; by similarity); mkcF (Q55CE0; by similarity); mekA (Q55CL6; by similarity); samkC (Q55CW2); samkA (Q55CW3); gdt8 (Q55CY9); gdt2 (Q55CZ1); pakA (Q55D99); pakD (Q55DD4; by similarity); irlC (Q55DJ8); irlD (Q55DJ9); DDB_G0269628 (Q55DK2); gdt4 (Q55DU7); pats1 (Q55E58); gefX (Q55EC7); DDB_G0268876 (Q55EI8); DDB_G0268642 (Q55F45); DDB_G0268078 (Q55FJ6); krsB (Q55FS2); tsuA (Q55FT4); fnkB (Q55FV4; by similarity); DDB_G0268550 (Q55FV5; by similarity); dst2 (Q55GC2; by similarity); roco7 (Q55GE6); DDB_G0267686 (Q55GG4); ireA (Q55GJ2); cdk10 (Q55GS4); DDB_G0267514 (Q55GU0); pakC (Q55GV3; experimental; PMID:15483055); gdt9 (Q5VJL3); vwkA (Q6B9X6); roco11 (Q6XHA5); roco9 (Q6XHA7); roco4 (Q6XHB2); zakA (Q75JK0); ifkC (Q75JN1); dyrk1 (Q76NV1); DDB_G0277165 (Q76P07); fnkA (Q869L4; by similarity); pakB (Q869N2; experimental; PMID:15509655, PMID:8900194, PMID:9774403); pakF (Q869T7; by similarity); DDB_G0275165 (Q869X3); sky1 (Q86A12); DDB_G0271538 (Q86AE1); spkA-1 (Q86AT8); tor (Q86C65); atg1 (Q86CS2; by similarity); DDB_G0271682 (Q86HG9); PLK (Q86HN7); DDB_G0276461 (Q86HW6); nek3 (Q86I06); dst1 (Q86IX1; by similarity); gbpC (Q8MVR1); DDB_G0277449 (Q8MYF1); qkgA-1 (Q8SSS9); mkcD (Q8SSV3; by similarity); DDB_G0276527 (Q8SSY6); sepA (Q8T2I8; by similarity); cdk8 (Q95YH0); mkcB (Q9NGW9; by similarity)
- Drosophila melanogaster (Fruit fly): Pkn (A1Z7T0); aPKC (A1Z9X0; curator inference); CG31145 (A4VCL2; curator inference; PMID:22900076); Srpk79D (M9MS50; experimental; PMID:19851455); Wnk (M9PGC5; experimental; PMID:23797875, PMID:25086033); lok (O61267); p38b (O61443); grp (O61661; by similarity); p38a (O62618); dco (O76324); SAK (O97143); Pkc53E (P05130); CkIIalpha (P08181; experimental; PMID:24615015); ninaC (P10676); Raf (P11346; by similarity); Pka-C1 (P12370; curator inference; PMID:29473541); inaC (P13677); Pkc98E (P13678); Pka-C2 (P16911); Pka-C3 (P16912); sgg (P18431); Cdk1 (P23572); Cdk2 (P23573); fu (P23647); for (P32023); rl (P40417); Cdk5 (P48609); MAPk-Ak2 (P49071); mnb (P49657); Doa (P49762; experimental; PMID:19841092, PMID:8910305); Taf1 (P51123); polo (P52304); fj (P54360; curator inference); CkIalpha (P54367); Pkcdelta (P83099); p38c (P83100); Dyrk3 (P83102); Haspin (P83103; curator inference; PMID:32750047); Takl1 (P83104); bsk (P92208); CaMKII (Q00168); Pkg21D (Q03042); for (Q03043); pll (Q05652; experimental; PMID:8440018); Tao (Q0KHQ5; experimental; PMID:22075147, PMID:22075148); Drak (Q0KHT7); Pink1 (Q0KHV6; experimental; PMID:22645651, PMID:27906179); hep (Q23977); CASK (Q24210); Dsor1 (Q24324); tefu (Q5EAK6); nonC (Q70PP2); ball (Q7KRY6; experimental; PMID:15078818); CG17528 (Q7PLI7; by similarity); Asator (Q8IMC6; by similarity); Akt (Q8INB9; experimental; PMID:7876156); LIMK1 (Q8IR79; experimental; PMID:11027607); hpo (Q8T0S6); slpr (Q95UN8; experimental; PMID:12676357); trc (Q9NBK5; experimental; PMID:15479641, PMID:32022690); Myt1 (Q9NI63); PEK (Q9NIV1); Dyrk2 (Q9V3D5; experimental; PMID:12786602); JIL-1 (Q9V3I5; experimental; PMID:10445035); Tak1 (Q9V3Q6); wts (Q9VA38); Pak (Q9VI13; by similarity); CG5790 (Q9VJ90; by sequence model); mTor (Q9VK45); aurB (Q9VKN7); meng (Q9VM90; experimental; PMID:29473541); Cdk12 (Q9VP22; experimental; PMID:20952539); Pitslre (Q9VPC0); Cdk8 (Q9VT57; curator inference; PMID:8730095); mbt (Q9VXE5; experimental; PMID:12490550); mei-41 (Q9VXG8); Pdk1 (Q9W0V1); gek (Q9W1B0; experimental; PMID:9371783); Erk7 (Q9W354); Cdc7 (Q9W3Y1; experimental; PMID:25451925)
- Eimeria tenella (Coccidian parasite): (Q6QNL9); PKG (Q8MMZ8; experimental; PMID:11834729, PMID:11897122, PMID:11914085)
- Enterococcus faecalis (strain ATCC 700802 / V583): ireK (Q820A8; experimental; PMID:37517789, PMID:34672600)
- Epstein-Barr virus (strain B95-8) (HHV-4) (Human herpesvirus 4): BGLF4 (P13288; experimental; PMID:31291580)
- Escherichia coli (strain K12): yeaG (P0ACY3; experimental; PMID:33889145); srkA (P0C0K3; experimental; PMID:17302814); hipA (P23874; experimental; PMID:19150849)
- Ewingella americana (strain ATCC 33852 / DSM 4580 / CCUG 14506 / JCM 5911 / LMG 7869 / NCTC 12157 / CDC 1468-78): hopBF1 (A0A085GHR3; physiological direction left-to-right; experimental; PMID:31522888)
- Gallus gallus (Chicken): MASTL (E1C2I2; by similarity); STK10 (F1NBT0); RAF1 (P05625; physiological direction left-to-right; by similarity); MOS (P10741); CDK1 (P13863; experimental; PMID:2188731); RPS6KA (P18652); CSNK2A1 (P21868; physiological direction left-to-right; by similarity); (P21869); LIMK2 (P53666; physiological direction left-to-right; by similarity); CSNK1A1 (P67962); MAPK9 (P79996); BRAF (Q04982; by similarity); STK11 (Q0GGW5; by similarity); RPS6KA5 (Q5F3L1); MAPK6 (Q5F3W3); DYRK2 (Q5ZIU3; by similarity); ULK3 (Q5ZJH6; by similarity); STK4 (Q5ZJK4; physiological direction left-to-right; by similarity); CSNK1G1 (Q5ZJS0); CAMK2D (Q5ZKI0; physiological direction left-to-right; by similarity); CDK9 (Q5ZKN1; physiological direction left-to-right; by similarity); CSNK1E (Q5ZLL1); SGK1 (Q6U1I9); DSTYK (Q6XUX0); STK40 (Q7T0B1); CHEK1 (Q8AYC9; by similarity); LIMK1 (Q8QFP8; physiological direction left-to-right; by similarity); PRKDC (Q8QGX4; by similarity); MAP2K2 (Q90891); TAOK3 (Q9I9E0); SIK2 (Q9IA88; experimental; PMID:11027514)
- Giardia intestinalis (strain ATCC 50803 / WB clone C6) (Giardia lamblia): plk (A8BPK8); GL50803_005358 (E2RTQ7; experimental; PMID:27859890)
- Haloferax volcanii (strain ATCC 29605 / DSM 3757 / JCM 8879 / NBRC 14742 / NCIMB 2012 / VKM B-1768 / DS2) (Halobacterium volcanii): rio1 (D4GYY1; experimental; PMID:20671954)
- Helicobacter pylori (strain J99 / ATCC 700824) (Campylobacter pylori J99): ctkA (Q9ZKJ5; experimental; PMID:21098302)

Enzyme classification: EC 2.7.11.1, non-specific serine/threonine protein kinase; EC 2.7.11.11, cAMP-dependent protein kinase; EC 2.7.11.12, cGMP-dependent protein kinase; EC 2.7.11.13, protein kinase C; EC 2.7.11.17, calcium/calmodulin-dependent protein kinase; EC 2.7.11.21, polo kinase; EC 2.7.11.22, cyclin-dependent kinase; EC 2.7.11.24, mitogen-activated protein kinase; EC 2.7.11.25, mitogen-activated protein kinase kinase kinase; EC 2.7.11.34, NEK6-subfamily protein kinase; EC 2.7.11.35, CRIK-subfamily protein kinase; EC 2.7.11.36, MASTL-subfamily protein kinase; EC 2.7.11.37, MAST-subfamily kinase; EC 2.7.11.38, NEK9 subfamily protein kinase; EC 2.7.11.39, ROCK-subfamily protein kinase; EC 2.7.12.1, dual-specificity kinase; EC 2.7.12.2, mitogen-activated protein kinase kinase
Gene Ontology function: GO:0106310 protein serine kinase activity
Cross-references: EcoCyc PROTEIN-KINASE-RXN; MetaCyc PROTEIN-KINASE-RXN; KEGG R00162
Rhea entry RHEA:17989. (part 1 of 4)
